Left side:
- (S)-lactaldehyde: CHEBI:18041; formula C3H6O2, charge 0; SMILES C[C@H](O)C=O
- 3-hydroxypyruvate: CHEBI:17180; formula C3H3O4, charge -1; SMILES O=C([O-])C(=O)CO
Right side:
- (3S,4S,5S)-3,4,5-trihydroxy-2-oxohexanoate: CHEBI:231438; formula C6H9O6, charge -1; SMILES C[C@H](O)[C@H](O)[C@H](O)C(=O)C(=O)[O-]
Reaction SMILES (left to right): [H]C(=O)[C@H](C)O.O=C([O-])C(=O)CO>>C[C@H](O)[C@H](O)[C@H](O)C(=O)C(=O)[O-]
Status: approved, chemically balanced.

Enzymes curated in Swiss-Prot (1 proteins, 1 organisms):
- Rhizorhabdus wittichii (strain DSM 6014 / CCUG 31198 / JCM 15750 / NBRC 105917 / EY 4224 / RW1) (Sphingomonas wittichii): Swit_5035, Hydroxypyruvate/pyruvate aldolase (A0A9J9HGY6; experimental)

These participants make up RHEA:80071: (S)-lactaldehyde + 3-hydroxypyruvate = (3S,4S,5S)-3,4,5-trihydroxy-2-oxohexanoate
Comment: Published in: DOI=10.1039/C6GC02652D de Berardinis V., Guerard-Helaine C., Darii E., Bastard K., Helaine V., Mariage A., Petit J.-L., Poupard N., Sanchez-Moreno I., Stam M., Gefflaut T., Salanoubat M., Lemaire M. Expanding the reaction space of aldolases using hydroxypyruvate as a nucleophilic substrate Green Chem. 19:519-526 (2017)
